# Fatty acyl-CoA reductase 2 (gene FAR2, UniProt Q0P5J1, BMDBP00994)

Organism: Bos taurus
Type: enzyme
EC: 1.2.1.84
General function: Secondary metabolites biosynthesis, transport and catabolism
Specific function: Catalyzes the reduction of saturated but not unsaturated C16 or C18 fatty acyl-CoA to fatty alcohols. A lower activity can be observed with shorter fatty acyl-CoA substrates. It may play a role in the production of ether lipids/plasmalogens and wax monoesters which synthesis requires fatty alcohols as substrates.

## Associated metabolites
NADP; NADPH; NAD